Monocarboxylate transporter 2 (gene SLC16A7, UniProt O60669, HMDBP01115, locus 12q13); also called MCT 2, Solute carrier family 16 member 7

Organism: Homo sapiens
Type: transporter
Location: Cell membrane; Multi-pass membrane protein
General function: Involved in transmembrane transport
Specific function: Proton-linked monocarboxylate transporter. Catalyzes the rapid transport across the plasma membrane of many monocarboxylates such as lactate, pyruvate, branched-chain oxo acids derived from leucine, valine and isoleucine, and the ketone bodies acetoacetate, beta-hydroxybutyrate and acetate. MCT2 is a high affinity pyruvate transporter
Domains: MFS_1 (PF07690)

Associated metabolites
Pyruvic acid (PMID 16604139, 16766717, 17556391, 16597615, 15953344, 10417314, 9786900); Probenecid (PMID 10417314); 4-Hydroxybutyric acid (PMID 9786900); D-Lactic acid (PMID 9786900); alpha-Ketoisovaleric acid (PMID 10417314); Niflumic Acid (PMID 10417314)

Gene Ontology
Component: intrinsic to membrane; integral to membrane; membrane part; cell part
Function: transporter activity; transmembrane transporter activity; substrate-specific transmembrane transporter activity; organic acid transmembrane transporter activity; carboxylic acid transmembrane transporter activity; monocarboxylic acid transmembrane transporter activity; secondary active monocarboxylate transmembrane transporter activity
Process: transmembrane transport; organic anion transport; anion transport; ion transport; transport; establishment of localization

References
PMID 9786900